# Rbpj (recombination signal binding protein for immunoglobulin kappa J region)

Organism: Mus musculus
Source: TRRUST v2
Content: regulatory links found by sentence-based text mining and checked by hand

Activated targets (6):
- Cr2 (complement receptor 2): PMID 10644343, 19487031
- Sox9 (SRY (sex determining region Y)-box 9): PMID 17537790, 22991339
- Tyrobp (TYRO protein tyrosine kinase binding protein): PMID 25329696
- Hes1 (hes family bHLH transcription factor 1): PMID 7566092, 21777673
- Hoxd1 (homeobox D1): PMID 11511348
- Rlim (ring finger protein, LIM domain interacting): PMID 11013082

Repressed targets (5):
- Olig2 (oligodendrocyte transcription factor 2): PMID 19501584
- Nfatc1 (nuclear factor of activated T cells, cytoplasmic, calcineurin dependent 1): PMID 25329696
- Plcg2 (phospholipase C, gamma 2): PMID 25329696
- Prdm1 (PR domain containing 1, with ZNF domain): PMID 25329696
- Fos (Fos proto-oncogene, AP-1 transcription factor subunit): PMID 25329696

Targets, direction not stated (7):
- Ascl1 (achaete-scute family bHLH transcription factor 1): PMID 22718343
- Birc5 (baculoviral IAP repeat-containing 5): PMID 21555376
- Cdh2 (cadherin 2): PMID 21397841
- Cdkn1a (cyclin dependent kinase inhibitor 1A): PMID 11432830
- Hesx1 (homeobox gene expressed in ES cells): PMID 9012498
- Lfng (LFNG O-fucosylpeptide 3-beta-N-acetylglucosaminyltransferase): PMID 12110168, 16342160
- Nodal (nodal growth differentiation factor): PMID 12730124
